4-hydroxycoumarin and dicoumarol biosynthesis

Organisms with evidence: Sorbus aucuparia
Source: PlantCyc 17.0

Identifier: PWY-6418
Pathway class: Polyketide Biosynthesis; Phytoalexin Biosynthesis
Expected taxonomic range: Amygdaloideae
References: PMID 17109150, 5665249

Summary:
Coumarin is not present as a constituent of intact plant cells but is released upon cell injury, usually by the action of fungi on rotting plant material [PMID 5665249]. Coumarin imparts the pleasant aroma of freshly mown hay. The glucoside of trans-2-coumaric acid, melilotoside is the precursor of 4-hydroxycoumarin [PMID 17109150].This molecule can also be synthesized by the action of biphenyl synthase. Two molecules of 4-hydroxycoumarin combine spontaneously with formaldehyde to form dicoumarol. formaldehyde is usually present in silage. Dicoumarol causes bleeding in livestock called 'sweet clover disease'. It is a prominent warfarin group of medicinal anticoagulents. 4-hydroxycoumarin biosynthesis is usually known as a microbial metabolic process produced by the action of fungi like Penicillium and Aspergillus on fermenting hay of plants that contain melilotoside. This pathway describes the alternate plant biosynthetic route for 4-hydroxycoumarin formation. Elicitor treated Sorbus aucuparia cells produced coumarins. Three BIS enzymes with different substrate specificities have been isolated. Action of these enzymes results in the accumulation of 4-hydroxycoumarin [PMID 17109150].

Reaction steps:
1. salicyl-CoA + malonyl-CoA + H+ => 4-hydroxycoumarin + coenzyme A + CO2 (EC 2.3.1.208; RXN-11171)
   enzyme: biphenyl synthase [Sorbus aucuparia], encoded by BIS3; evidence: PMID 19757094. Note: A cDNA clone was isolated from elicitor induced Sorbus aucuparia cell cultures. The gene was recombinantly expressed in E.coli and characterized. The gene encoded a biphenyl synthase named BIS3. It has specificity for salicyloyl-CoA as the substrate. This enzyme catalyzes a single decarboxylative condensation of salicyloyl-CoA with malonyl-CoA to give 4-hydroxycoumarin. The enzyme sequence has 93% homology with BIS1.
   enzyme: biphenyl synthase [Sorbus aucuparia], encoded by BIS2; evidence: PMID 19757094. Note: A cDNA clone was isolated from elicitor induced Sorbus aucuparia cell cultures. The gene was recombinantly expressed in E.coli and characterized. The gene encoded a biphenyl synthase named BIS2. It has specificity for salicyloyl-CoA as the substrate. This enzyme catalyzes a single decarboxylative condensation of salicyloyl-CoA with malonyl-CoA to give 4-hydroxycoumarin. The enzyme sequence has 93% homology with BIS1.
2. 4-hydroxycoumarin + formaldehyde => dicoumarol + H2O (RXN-13647; spontaneous)

Genes (2): BIS3, BIS2
